EC 3.3.2.9: microsomal epoxide hydrolase (BRENDA) (part 3 of 6)
Reaction: 1-(4-methoxyphenyl)-N-methyl-N-[(3-methyloxetan-3-yl)methyl]methanamine + H2O = 2-({[(4-methoxyphenyl)methyl](methyl)amino}methyl)-2-methylpropane-1,3-diol

Liu, M.; Sun, A.; Shin, E.J.; Liu, X.; Kim, S.G.; Runyons, C.R.; Markesbery, W.; KIm, H.C.; Bing, G. Expression of microsomal epoxide hydrolase is elevated in Alzheimer's hippocampus and induced by exogenous beta-amyloid and trimethyl-tin (2006), Eur. J. Neurosci., 23, 2027-2034.
Organisms: Homo sapiens, Rattus norvegicus
Protein: healthy humans and patients with Alzheimer's disease [Homo sapiens]; male sprague-dawley rats [Rattus norvegicus]
Natural substrates and products: the enzyme is critical for biotransformations in xenobiotic metabolism and detoxification [Homo sapiens, Rattus norvegicus]
Activators (+): enzyme expression is induced by exogenous beta-amyloid and trimethyl-tin, a neurotoxic agent, beta-amyloid aggregation induces enzyme expression in astrocytes [Homo sapiens]; enzyme expression is induced by neurotoxic agent trimethyl-tin in hippocampus and entorhinal cortex [Rattus norvegicus]
Localisation: microsome [Homo sapiens, Rattus norvegicus]
Source tissue: astrocyte (patchy distribution) [Homo sapiens]; brain [Homo sapiens]; entorhinal area [Rattus norvegicus]; glial cell [Homo sapiens, Rattus norvegicus]; hippocampus [Rattus norvegicus]; hippocampus (glial cell culture, enzyme expression is elevated in hippocampus and associated cortex of patients with Alzheimer's disease) [Homo sapiens]; neuron (pyramidal) [Homo sapiens]
Names used: mEH [Homo sapiens, Rattus norvegicus]

Park, J.Y.; Chen, L.; Wadhwa, N.; Tockman, M.S. Polymorphisms for microsomal epoxide hydrolase and genetic susceptibility to COPD (2005), Int. J. Mol. Med., 15, 443-448.
Organisms: Homo sapiens
Protein: female and male at different ages
Natural substrates and products: genetic polymorphisms of the enzyme are responsible for varying susceptibility of cigarette smoking humans to chronic obstructive pulmonary disease, COPD
Variants: naturally occurring genetic polymorphisms of the enzyme are responsible for varying susceptibility of cigarette smoking humans to chronic obstructive pulmonary disease, COPD
Cloning: genotyping analysis of several humans of different origin
Names used: mEH

Sevanian, A.; McLeod, L.L. Catalytic properties and inhibition of hepatic cholesterol-epoxide hydrolase (1986), J. Biol. Chem., 261, 54-59.
Organisms: Rattus norvegicus
Protein: male sprague-dawley rats
Substrates and products: no activity with 5,6alpha-epoxy-5alpha-cholestan-3beta-ol and 5,6beta-epoxy-5alpha-cholestan-3beta-ol; styrene epoxide + H2O -> 1-phenyl-ethane-1,2-diol
Inhibitors (-): cyclohexane oxide; no inhibition by isoquinoline, 7-oxocholesterol, 7-oxocholestanol, and 6-oxocholestanol
Ki: 0.0154 mM for cyclohexane oxide (pH 7.4, 37°C)
Localisation: microsome
Source tissue: liver
pH optimum: 7.4 (assay at)
Temperature optimum: 37 °C (assay at)
Names used: styrene-epoxide hydrolase; xenobiotic epoxide hydrolase

Kim, H.S.; Lee, S.J.; Lee, E.J.; Hwang, J.W.; Park, S.; Kim, S.J.; Lee, E.Y. Cloning and characterization of a fish microsomal epoxide hydrolase of Danio rerio and application to kinetic resolution of racemic styrene oxide (2005), J. Mol. Catal. B, 37, 30-35.
Organisms: Danio rerio
Reaction and mechanism: cis-stilbene oxide + H2O = (1R,2R)-1,2-diphenylethane-1,2-diol (the catalytic triad is Asp223-Glu402-His429, the active site includes an oxyanion hole)
Substrates and products: cis-stilbene oxide + H2O -> (+)-(1R,2R)-1,2-diphenylethane-1,2-diol (the recombinant enzyme expressed in Escherichia coli acts stereospecifically on the the (R)-styrene)
Specific activity: 11.4 µmol/min/mg
Localisation: microsome
Cloning: functional expression in Escherichia coli
Application: synthesis (the purified recombinant enzyme can be used as biocatalyst for kinetic resolution of racemic styrene oxide with the result of over 99% enantiopure (S)-styrene oxide in 23,5% yield)
Names used: mEH; mEH-like protein; microsomal epoxide hydrolase-like protein

Liang, S.H.; Hassett, C.; Omiecinski, C.J. Alternative promoters determine tissue-specific expression profiles of the human microsomal epoxide hydrolase gene (EPHX1) (2005), Mol. Pharmacol., 67, 220-230.
Organisms: Homo sapiens
Protein: EPHX1 (P07099) (mEH is single gene-encoded)
Natural substrates and products: cis-stilbene oxide + H2O -> (+)-(1R,2R)-1,2-diphenylethane-1,2-diol
Inhibitors (-): HNF3 negatively regulates the transactivation of E1 promoter by GATA-4 in hepatoma cells
Localisation: microsome
Source tissue: Huh-7 cell (hepatoma cell line); liver (tissue-specific expression of the enzyme in liver)
Cloning: the E1-b promoter functions as the primary driver of EPHX1 expression in human tissues, E1 promoter directs expression only in the liver, analysis of promoters and regulation enzyme expression in tissues, expression in Hep-G2 cells and 293A cells, co-expression of GATA-4, overview
Names used: EPHX1; mEH

Newman, J.W.; Morisseau, C.; Hammock, B.D. Epoxide hydrolases: their roles and interactions with lipid metabolism (2005), Prog. Lipid Res., 44, 1-51.
Organisms: Homo sapiens, Mus musculus, Rattus norvegicus
Natural substrates and products: key enzyme in the metabolism of environmental contaminants being responsible for xenobiotic transformations, regulation of the enzyme occurs at transcriptional, translational, and post-translational level, the enzyme is also involved in cytoprotection and steroid metabolism, as well as in cellular responses to glucose metabolism and in Na+-dependent bile acid transport, the enzyme is part of a multi-transport system at the cell surface [Homo sapiens]; key enzyme in the metabolism of environmental contaminants being responsible for xenobiotic transformations, regulation of the enzyme occurs at transcriptional, translational, and post-translational level. The enzyme is also involved in cytoprotection and steroid metabolism, as well as in cellular responses to glucose metabolism and in Na+-dependent bile acid transport. The enzyme is part of a multi-transport system at the cell surface [Mus musculus]; the enzyme activity in diabetic and in fasted rats is reduced by 60-71%, key enzyme in the metabolism of environmental contaminants being responsible for xenobiotic transformations, regulation of the enzyme occurs at transcriptional, translational, and post-translational level, the enzyme is also involved in cytoprotection and steroid metabolism, as well as in cellular responses to glucose metabolism and in Na+-dependent bile acid transport, the enzyme is part of a multi-transport system at the cell surface [Rattus norvegicus]
Substrates and products: epoxy-stearic acid + H2O -> ? (highly enantiospecific reaction, low activity) [Homo sapiens]; wide substrate specificity, epoxide-containing glycerol-phospholipids are poor substrates, the enzyme prefers mono- and cis-1,2-disubstituted epoxides as substrates, while gem-di-, trans-di-, tri- and tetra-substituted epoxides are either low turnover substrates or inhibitors, the enzyme has a tamaoxifen binding site [Homo sapiens]; wide substrate specificity, the enzyme prefers mono- and cis-1,2-disubstituted epoxides as substrates, while gem-di-, trans-di-, tri- and tetra-substituted epoxides are either low turnover substrates or inhibitors [Mus musculus, Rattus norvegicus]
Activators (+): insulin increases enzyme activity in hepatocyte cell culture [Rattus norvegicus]; Phospholipids (the enzyme is tightly associated with phospholipids) [Homo sapiens]
Inhibitors (-): suppression of enzyme expression by glucocorticoid, interacting with the 5'-flanking sequence, and by dexamethasone, gadolinium chloride, acriflavine, lipopolysaccharide, gem-di-, trans-di-, tri- and tetra-substituted epoxides are either low turnover substrates or inhibitors [Homo sapiens]; suppression of enzyme expression by dexamethasone, gadolinium chloride, acriflavine, lipopolysaccharide [Rattus norvegicus]
Localisation: cytosol (in neoplastic livers) [Homo sapiens]; microsome [Mus musculus, Homo sapiens, Rattus norvegicus]; the enzyme shows strong hydrophobic interaction with the membrane, deletion of the N-terminal membrane anchor does not render the enzyme soluble [Homo sapiens]; plasma membrane (in liver, the catalytic site facing the extracellular medium) [Homo sapiens]; smooth endoplasmic reticulum (in liver, the catalytic site facing the cytosol) [Homo sapiens]
Source tissue: adrenal gland [Homo sapiens]; adrenal gland (adrenalectomy elevates enzyme levels) [Rattus norvegicus]; brain [Mus musculus, Homo sapiens, Rattus norvegicus]; bronchus [Homo sapiens]; cell culture (numerous cancer cell lines and primary cells) [Homo sapiens]; epithelium (bronchial) [Homo sapiens]; glial cell (high enzyme content) [Mus musculus, Homo sapiens, Rattus norvegicus]; heart [Mus musculus, Rattus norvegicus]; hepatocyte [Rattus norvegicus]; hypothalamus [Rattus norvegicus]; liver [Mus musculus, Homo sapiens]; liver (the liver enzyme is controlled by the pituitary gland) [Rattus norvegicus]; lung [Mus musculus, Homo sapiens, Rattus norvegicus]; lymphocyte [Homo sapiens]; lymphocyte (intra-epithelial, cells show down-regulated enzyme expression) [Mus musculus]; monocyte [Homo sapiens]; wide tissue distribution in mammalian tissue, enzyme levels vary with environmental exposure, sex, and age [Mus musculus, Homo sapiens]; wide tissue distribution in mammalian tissue, enzyme levels vary with environmental exposure, sex, and age, growth hormones are involved in sexually dimorphic liver enzyme expression [Rattus norvegicus]; neuron (low enzyme content) [Mus musculus, Homo sapiens, Rattus norvegicus]; ovary [Mus musculus]; pituitary gland (hypophysectomy induces the liver enzyme in females and males) [Rattus norvegicus]; synovial tissue [Homo sapiens]; testis [Mus musculus, Rattus norvegicus]
Variants: E404D (mutation of the catalytic triad residue leads to increased activity compared to the wild-type enzyme) [Homo sapiens]; polymorphisms associated with the onset of diseases [Homo sapiens]
Subunits: x * 50000, about [Homo sapiens]; the enzyme possesses an N-terminal strong hydrophobic transmembrane anchor [Homo sapiens]
Molecular weight: 50000 Da (x * 50000, about) [Homo sapiens]
Cloning: gene EPHX1 is located on chromosome 1, DNA and amino acid sequence determination and analysis, expression of liver enzyme in Schizosaccharomyces pombe, expression in Cos-1 cells, expression using the baculovirus system [Homo sapiens]
Names used: EPHX1 [Homo sapiens]; mEH [Mus musculus, Homo sapiens, Rattus norvegicus]

Lewis, D.F.V.; Lake, B.G.; Bird, M.G. Molecular modelling of human microsomal epoxide hydrolase (EH) by homology with fungal (Aspergillus niger) EH crystal structure of 1.8 A resolution: structure-activity relationships in epoxides inhibiting EH activity (2005), Toxicol. In Vitro, 19, 517-522.
Organisms: Homo sapiens
Reaction and mechanism: cis-stilbene oxide + H2O = (1R,2R)-1,2-diphenylethane-1,2-diol (active site structure, quantitative structure-activity relationships, molecular modelling)
Inhibitors (-): quantitative structure-activity relationships in epoxides inhibiting EH activity, molecular modelling, kinetics, overview
Localisation: microsome
Variants: H139R (mutant shows increased activity compared to the wild-type enzyme, molecular modelling); R43T (mutant shows reduced activity compared to the wild-type enzyme, molecular modelling); T275A (mutant shows similar activity compared to the wild-type enzyme, molecular modelling); Y113H (mutant shows similar activity compared to the wild-type enzyme, molecular modelling)
Crystal structure: molecular modelling of human enzyme by homology with the crystal structure of the Aspergillus niger enzyme at 1.8 A resolution, structure-activity relationships in epoxides inhibiting EH activity

Draper, A.J.; Hammock, B.D. Inhibition of soluble and microsomal epoxide hydrolase by zinc and other metals (1999), Toxicol. Sci., 52, 26-32.
Organisms: Homo sapiens, Mus musculus, Rattus norvegicus
Protein: male Swiss Webster mice [Mus musculus]; male F344 rats [Rattus norvegicus]
Natural substrates and products: cis-stilbene oxide + H2O -> (+)-(1R,2R)-1,2-diphenylethane-1,2-diol [Mus musculus, Homo sapiens, Rattus norvegicus]
Metals and ions: Al3+ (slight inhibition at 1 mM) [Mus musculus, Homo sapiens]; Ba2+ (15% inhibition at 1 mM) [Mus musculus, Homo sapiens]; Ba2+ (slight inhibition at 1 mM) [Rattus norvegicus]; Ca2+ (20% inhibition at 1 mM) [Homo sapiens]; Ca2+ (25% inhibition at 1 mM) [Mus musculus]; Ca2+ (slight inhibition at 1 mM) [Rattus norvegicus]; Cd2+ (20% inhibition at 1 mM) [Homo sapiens, Rattus norvegicus]; Cd2+ (70% inhibition at 1 mM) [Mus musculus]; Co2+ (20% inhibition at 1 mM) [Homo sapiens]; Co2+ (25% inhibition at 1 mM) [Rattus norvegicus]; Cu2+ (25% inhibition at 1 mM) [Mus musculus]; Cu2+ (slight inhibition at 1 mM) [Homo sapiens, Rattus norvegicus]; Fe2+ (10% activation at 1 mM) [Rattus norvegicus]; Fe2+ (15%% activation at 1 mM) [Mus musculus]; Fe2+ (40% activation at 1 mM) [Homo sapiens]; Fe3+ (20% activation at 1 mM) [Rattus norvegicus]; Fe3+ (30%% activation at 1 mM) [Mus musculus]; Fe3+ (50% activation at 1 mM) [Homo sapiens]; Hg2+ (70% inhibition at 1 mM) [Rattus norvegicus]; Hg2+ (90% inhibition at 1 mM) [Homo sapiens]; Hg2+ (over 90% inhibition at 1 mM) [Mus musculus]; Mg2+ (10% inhibition at 1 mM) [Mus musculus, Rattus norvegicus]; Mg2+ (30% inhibition at 1 mM) [Homo sapiens]; Mn2+ (10% inhibition at 1 mM) [Homo sapiens, Rattus norvegicus]; Mn2+ (20% inhibition at 1 mM) [Mus musculus]; no effect by 1 mM Al3+ [Rattus norvegicus]; Ni2+ (30% inhibition at 1 mM) [Mus musculus, Homo sapiens, Rattus norvegicus]; Pb2+ (10% inhibition at 1 mM) [Homo sapiens, Rattus norvegicus]; Pb2+ (30% inhibition at 1 mM) [Mus musculus]; Zn2+ (80% inhibition at 1 mM) [Homo sapiens, Rattus norvegicus]; Zn2+ (over 90% inhibition at 1 mM) [Mus musculus]
Inhibitors (-): Al3+ (slight inhibition at 1 mM) [Homo sapiens, Mus musculus]; Ba2+ (15% inhibition at 1 mM) [Homo sapiens, Mus musculus]; Ba2+ (slight inhibition at 1 mM) [Rattus norvegicus]; Ca2+ (20% inhibition at 1 mM) [Homo sapiens]; Ca2+ (25% inhibition at 1 mM) [Mus musculus]; Ca2+ (slight inhibition at 1 mM) [Rattus norvegicus]; Cd2+ (20% inhibition at 1 mM) [Homo sapiens, Rattus norvegicus]; Cd2+ (70% inhibition at 1 mM) [Mus musculus]; Co2+ (20% inhibition at 1 mM) [Homo sapiens]; Co2+ (25% inhibition at 1 mM) [Rattus norvegicus]; Cu2+ (slight inhibition at 1 mM) [Homo sapiens, Rattus norvegicus]; Cu2+ (25% inhibition at 1 mM) [Mus musculus]; Hg2+ (90% inhibition at 1 mM) [Homo sapiens]; Hg2+ (over 90% inhibition at 1 mM) [Mus musculus]; Hg2+ (70% inhibition at 1 mM) [Rattus norvegicus]; Mg2+ (30% inhibition at 1 mM) [Homo sapiens]; Mg2+ (10% inhibition at 1 mM) [Mus musculus, Rattus norvegicus]; Mn2+ (10% inhibition at 1 mM) [Homo sapiens, Rattus norvegicus]; Mn2+ (20% inhibition at 1 mM) [Mus musculus]; metal chelators like 1,10-phenanthroline, 1,7-phenanthroline, EDTA, EGTA, and dipicolinic acid preserve enzyme activity in presence of metal ions [Homo sapiens, Rattus norvegicus]; no inhibition by Co2+ at 1 mM, metal chelators like 1,10-phenanthroline, 1,7-phenanthroline, EDTA, EGTA, and dipicolinic acid preserve enzyme activity in presence of metal ions [Mus musculus]; Ni2+ (30% inhibition at 1 mM) [Homo sapiens, Mus musculus, Rattus norvegicus]; Pb2+ (10% inhibition at 1 mM) [Homo sapiens, Rattus norvegicus]; Pb2+ (30% inhibition at 1 mM) [Mus musculus]; Zn2+ (80% inhibition at 1 mM) [Homo sapiens, Rattus norvegicus]; Zn2+ (over 90% inhibition at 1 mM) [Mus musculus]
Ki: 0.0076 mM for Zn2+ (pH 7.4, 37°C, mixed inhibition type) [Mus musculus]; 0.012 mM for Zn2+ (pH 7.4, 37°C, competitive inhibition type) [Rattus norvegicus]; 0.061 mM for Zn2+ (pH 7.4, 37°C, competitive inhibition type) [Homo sapiens]
KM: 0.0024 mM for cis-stilbene oxide (pH 7.4, 37°C) [Rattus norvegicus]; 0.004 mM for cis-stilbene oxide (pH 7.4, 37°C) [Homo sapiens]; 0.015 mM for cis-stilbene oxide (pH 7.4, 37°C) [Mus musculus]
Localisation: microsome [Mus musculus, Homo sapiens, Rattus norvegicus]
Source tissue: liver [Mus musculus, Homo sapiens, Rattus norvegicus]
pH optimum: 7.4 (assay at) [Mus musculus, Homo sapiens, Rattus norvegicus]
Temperature optimum: 37 °C (assay at) [Mus musculus, Homo sapiens, Rattus norvegicus]
Names used: mEH [Mus musculus, Homo sapiens, Rattus norvegicus]

Cornelis, M.C.; El-Sohemy, A.; Campos, H. Microsomal epoxide hydrolase genotype and risk of myocardial infarction (2007), Arch. Toxicol., 81, 641-645.
Organisms: Homo sapiens
Protein: isoform EPHX1, patients with a first acute non-fatal myocardial infarction
Application: medicine (study on the effect of enzyme genotype on risk of myocardial infarction of smokers and non-smokers among patients with a first acute non-fatal myocardial infarction. EPHX1 genotype is not associated with risk of myocardial infarction, regardless of smoking status, and does not play a significant role in the development of coronary heart disease)

Lee, S.J.; Kim, H.S.; Kim, S.J.; Park, S.; Kim, B.J.; Shuler, M.L.; Lee, E.Y. Cloning, expression and enantioselective hydrolytic catalysis of a microsomal epoxide hydrolase from a marine fish, Mugil cephalus (2007), Biotechnol. Lett., 29, 237-246.
Organisms: Mugil cephalus
Substrates and products: (R)-styrene oxide + H2O -> (1R)-1-phenylethane-1,2-diol (R-enantiomer is preferred)
Subunits: x * 49800, SDS-PAGE
Molecular weight: 49800 Da (x * 49800, SDS-PAGE)
pH optimum: 7.5
Temperature optimum: 30 °C
Crystal structure: homology modeling. Structure exhibits a alpha/beta-hydrolase fold main domain with a lid domain over the active site
Cloning: expression in Escherichia coli
Application: synthesis (enzyme prefers (R)-styrene oxide. Production of enantiopure (S)-styrene oxide by use of enzyme in batch kinetic resolution of racemic styrene oxide)

Mittal, R.D.; Srivastava, D.L. Cytochrome P4501A1 and microsomal epoxide hydrolase gene polymorphisms: gene-environment interaction and risk of prostate cancer (2007), DNA Cell Biol., 26, 791-798.
Organisms: Homo sapiens
Protein: patients with prostate cancer
Application: medicine (significant association of prostate cancer risk with exon 3 variant genotypes of microsomal epoxide hydrolase alone or in combination with tobacco users, whereas in exon 4 genotypes, no association is observed. T/C polymorphism of CYPA1 gene is an additional predisposing factor)

Chiappe, C.; Leandri, E.; Hammock, B.D.; Morisseau, C. Effect of ionic liquids on epoxide hydrolase-catalyzed synthesis of chiral 1,2-diols (2007), Green Chem., 9, 162-168.
Organisms: Rattus norvegicus
Substrates and products: 2-methyl styrene oxide + H2O -> (2R)-2-phenylpropane-1,2-diol (product: highly enantioselective in ionic liquid [bmim][PF6]in presence of 10% water); 4-t-butylstyrene oxide + H2O -> (1R)-1-(4-t-butylphenyl)ethane-1,2-diol (product: highly enantioselective in ionic liquid [bmim][PF6]in presence of 10% water); dihydronaphthalene oxide + H2O -> (1S,2S)-1,2,3,4-tetrahydronaphthalene-1,2-diol (product: highly enantioselective in ionic liquid [bmim][PF6]in presence of 10% water)
Application: synthesis (highly enantioselective synthesis of chiral 1,2 diols from epoxides in ionic liquid [bmim][PF6] or [bmim][Tf2N] in presence of 10% water)

Matheson, M.C.; Raven, J.; Walters, E.H.; Abramson, M.J.; Ellis, J.A. Microsomal epoxide hydrolase is not associated with COPD in a community-based sample (2006), Hum. Biol., 78, 705-717.
Organisms: Homo sapiens
Application: medicine (investigation on the influence of single nucleotide polymorphisms in EPHX1 on well characterized chronic obstructive pulmonary disease and intermediate phenotypes. The EPHX1 exon 3 polymorphism is not associated with an increased risk of chronic obstructive pulmonary disease, nor is the EPHX1 exon 4 polymorphism. In addition, none of the EPHX1 haplotypes are associated with an increased risk of any chronic obstructive pulmonary disease phenotype)

Ada, A.O.; Suzen, H.S.; Iscan, M. Polymorphisms of microsomal epoxide hydrolase and glutathione S-transferase P1 in a male Turkish population (2007), Int. J. Toxicol., 26, 41-46.
Organisms: Homo sapiens
Protein: male Turkish population
Application: medicine (study on polymorphisms of microsomal epoxide hydrolase. Genotype frequencies of exon 3 are Tyr113Tyr 50.4%, Tyr113His 42.1%, His113His 7.5%, and on exon 4 His139His 69.2%, His139Arg 28.6%, Arg133Arg 2.2%)

Lin, T.S.; Huang, H.H.; Fan, Y.H.; Chiou, S.H.; Chow, K.C. Genetic polymorphism and gene expression of microsomal epoxide hydrolase in non-small cell lung cancer (2007), Oncol. Rep., 17, 565-572.
Organisms: Homo sapiens
Protein: EPHX1 (P07099) (non-small cell lung cancer patients)
Application: medicine (investigation on the expression and genetic polymorphism of microsomal epoxide hydrolase in non-small cell lung cancer patients. Enzyme is expressed in 83% of biopsies analyzed, and the major allelic expression pattern is fast type (Tyr113) in exon 3 (90.3%) and slow type (His139) in exon 4 (100%). A significant difference in patient survival is found when enzyme expression and adriamycin-containing chemotherapy are used to group patients. With respect to cancer risk and disease progression, the expression level of enzyme seems as important as genetic polymorphism)

Salam, M.T.; Lin, P.C.; Avol, E.L.; Gauderman, W.J.; Gilliland, F.D. Microsomal epoxide hydrolase, glutathione S-transferase P1, traffic and childhood asthma (2007), Thorax, 62, 1050-1057.
Organisms: Homo sapiens
Protein: isoform EPHX1, children with asthma
Application: medicine (high EPHX1 activity is associated with an increased risk for lifetime asthma, which varies by glutathione S-transferase P1 Ile105Val genotype and by residential proximity to major roads. Among children with glutathione S-transferase P1 105Val/Val genotype, those who have high EPHX1 phenotype have a fourfold increased risk of lifetime asthma. Among children living within 75 metres of a major road, those with high EPHX1 activity had a 3.2-fold higher lifetime asthma risk. The results are similar for current, early persistent and late onset asthma)

Rajapaksa, K.S.; Sipes, I.G.; Hoyer, P.B. Involvement of microsomal epoxide hydrolase enzyme in ovotoxicity caused by 7,12-dimethylbenz[a]anthracene (2007), Toxicol. Sci., 96, 327-334.
Organisms: Mus musculus
Source tissue: ovary (neonatal mouse ovarian culture system. Incubation of ovaries in presence of 7,12-dimethylbenz[a]anthracene. At 1 mM 7,12-dimethylbenz[a]anthracene, follicle loss and increased microsomal epoxide hydrolase protein are measured by 6 h. mRNA encoding epoxide hydrolase markedly increases after 2 days of incubation, and this increase precedes accelerated follicle loss at 4 days)
Application: medicine (incubation of ovaries in a neonatal mouse ovarian culture system in presence of 7,12-dimethylbenz[a]anthracene. At 1 mM 7,12-dimethylbenz[a]anthracene, follicle loss and increased microsomal epoxide hydrolase protein are measured by 6 h. mRNA encoding epoxide hydrolase markedly increases after 2 days of incubation, and this increase precedes accelerated follicle loss at 4 days)

Chappell, S.; Daly, L.; Morgan, K.; Guetta-Baranes, T.; Roca, J.; Rabinovich, R.; Lotya, J.; Millar, A.B.; Donnelly, S.C.; Keatings, V.; MacNee, W.; Stolk, J.; Hiemstra, P.S.; Miniati, M.; Monti, S.; OConnor, C.M.; Kalsheker, N. Genetic variants of microsomal epoxide hydrolase and glutamate-cysteine ligase in COPD (2008), Eur. Respir. J., 32, 931-937.
Organisms: Homo sapiens
Substrates and products: cis-stilbene oxide + H2O -> (1R,2R)-1,2-diphenylethane-1,2-diol
Localisation: microsome
Application: medicine (there is no association of EPHX1 gene variation with susceptibility to chronic obstructive pulmonary disease or disease severity)
Names used: EPHX1

Srivastava, D.S.; Mandhani, A.; Mittal, R.D. Genetic polymorphisms of cytochrome P450 CYP1A1 (*2A) and microsomal epoxide hydrolase gene, interactions with tobacco-users, and susceptibility to bladder cancer: a study from North India (2008), Arch. Toxicol., 82, 633-639.
Organisms: Homo sapiens
Localisation: microsome
Source tissue: blood
Application: medicine (the exon 3 His genotype of the mEH gene polymorphism alone or in combination with tobacco-users are significantly associated with the risk of sporadic bladder cancer)
Names used: mEH (mEH is mainly involved in the detoxification of wide variety of endogenous or exogenous carcinogens)

Decker, M.; Arand, M.; Cronin, A. Mammalian epoxide hydrolases in xenobiotic metabolism and signalling (2009), Arch. Toxicol., 83, 297-318.
Organisms: Homo sapiens, Mus musculus
Natural substrates and products: mEH is capable of inactivating a large number of structurally different, highly reactive epoxides and hence is an important part of the enzymatic defence of our organism against adverse effects of foreign compounds [Mus musculus, Homo sapiens]
Substrates and products: (5Z,8Z,14Z)-11,12-epoxyeicosa-5,8,14-trienoic acid + H2O -> (5Z,8Z,14Z)-11,12-dihydroxyeicosa-5,8,14-trienoic acid (i.e. 11,12-EET; product: i.e. 11,12-DHET) [Mus musculus, Homo sapiens]; aflatoxin-B1-8,9-exo-epoxide + H2O -> ? [Mus musculus, Homo sapiens]; benzo[a]pyrene-7,8-epoxide + H2O -> benzo[a]pyrene-7,8-dihydrodiol [Mus musculus, Homo sapiens]; carbamazepine-10,11-epoxide + H2O -> ? [Mus musculus, Homo sapiens]; cis-stilbene oxide + H2O -> (1R,2R)-1,2-diphenylethane-1,2-diol [Mus musculus, Homo sapiens]; ethylene oxide + H2O -> ethane-1,2-diol [Mus musculus, Homo sapiens]; styrene oxide + H2O -> 1-phenylethane-1,2-diol [Mus musculus, Homo sapiens]; styrene-7,8-oxide + H2O -> 1-phenylethane-1,2-diol [Mus musculus, Homo sapiens]
Activators (+): N-acetylaminofluorene [Mus musculus, Homo sapiens]; Phenobarbitone [Mus musculus, Homo sapiens]
Inhibitors (-): elaidamide [Homo sapiens, Mus musculus]; trichloropropene oxide [Homo sapiens, Mus musculus]; valpromide [Homo sapiens, Mus musculus]
Localisation: microsome [Mus musculus, Homo sapiens]
Source tissue: liver (high expression level of mEH in the liver) [Mus musculus, Homo sapiens]
Subunits: dimer [Mus musculus, Homo sapiens]
Cloning: expressed in Escherichia coli [Mus musculus, Homo sapiens]
Names used: EPHX1 [Mus musculus, Homo sapiens]; mEH [Mus musculus, Homo sapiens]

Cheong, A.W.; Lee, Y.L.; Liu, W.M.; Yeung, W.S.; Lee, K.F. Oviductal microsomal epoxide hydrolase (EPHX1) reduces reactive oxygen species (ROS) level and enhances preimplantation mouse embryo development (2009), Biol. Reprod., 81, 126-132.
Organisms: Homo sapiens, Mus musculus
Natural substrates and products: EPHX1 detoxifies genotoxic compounds and participates in the removal of reactive oxygen species [Homo sapiens]
Substrates and products: cis-stilbene oxide + H2O -> (1R,2R)-1,2-diphenylethane-1,2-diol [Mus musculus, Homo sapiens]
Inhibitors (-): 1,1,1-Trichloropropene 2,3-oxide [Homo sapiens, Mus musculus]; Cyclohexene oxide [Homo sapiens, Mus musculus]
Localisation: microsome [Mus musculus, Homo sapiens]
Source tissue: OE-E6/E7 cell [Homo sapiens]; oviduct [Homo sapiens]; oviduct (the transcript of Ephx1 increases in the oviductal epithelium at the estrus stage and in day 3 of pregnancy) [Mus musculus]
Names used: EPHX1 [Homo sapiens]; EPHX1 (EPHX1 detoxifies genotoxic compounds and participates in the removal of reactive oxygen species) [Mus musculus]; mEH [Mus musculus, Homo sapiens]

Morisseau, C.; Newman, J.W.; Wheelock, C.E.; Hill Iii, T.; Morin, D.; Buckpitt, A.R.; Hammock, B.D. Development of metabolically stable inhibitors of Mammalian microsomal epoxide hydrolase (2008), Chem. Res. Toxicol., 21, 951-957.
Organisms: Rattus norvegicus
Substrates and products: cis-stilbene oxide + H2O -> (1R,2R)-1,2-diphenylethane-1,2-diol
Inhibitors (-): 2-nonylsulfanyl-propionamide; elaidamide
Ki: 0.000072 mM for 2-nonylsulfanyl-propionamide (in Tris/HCl buffer (0.1 M, pH 9.0), at 30°C)
Localisation: microsome
Source tissue: liver
Cloning: expressed in a baculovirus expression system in High Five insect cell cultures (derived from Trichoplusia ni)
Purification: Q-Sepharose column chromatography
Names used: mEH

Zidzik, J.; Slaba, E.; Joppa, P.; Kluchova, Z.; Dorkova, Z.; Skyba, P.; Habalova, V.; Salagovic, J.; Tkacova, R. Glutathione S-transferase and microsomal epoxide hydrolase gene polymorphisms and risk of chronic obstructive pulmonary disease in Slovak population (2008), Croat. Med. J., 49, 182-191.
Organisms: Homo sapiens
Localisation: microsome
Source tissue: blood
Application: medicine (polymorphisms in the microsomal epoxide hydrolase gene (EPHX1 His113-His113 genotype) are associated with chronic obstructive pulmonary disease)
Names used: EPHX1

Kiran, M.; Chawla, Y.K.; Kaur, J. Glutathione-S-transferase and microsomal epoxide hydrolase polymorphism and viral-related hepatocellular carcinoma risk in India (2008), DNA Cell Biol., 27, 687-694.
Organisms: Homo sapiens
Substrates and products: cis-stilbene oxide + H2O -> (1R,2R)-1,2-diphenylethane-1,2-diol
Source tissue: blood; liver
Application: medicine (genetic mEPHX variants are positively associated with viral-related hepatocellular carcinoma risk)
Names used: mEPHX

Lacko, M.; Roelofs, H.M.; Te Morsche, R.H.; Voogd, A.C.; Oude Ophuis, M.B.; Peters, W.H.; Manni, J.J. Microsomal epoxide hydrolase genotypes and the risk for head and neck cancer (2008), Head Neck, 30, 836-844.
Organisms: Homo sapiens
Substrates and products: cis-stilbene oxide + H2O -> (1R,2R)-1,2-diphenylethane-1,2-diol
Localisation: microsome
Source tissue: blood
Variants: H139R (the mutation enhances enzyme activity by approximately 25%); Y113H (the mutant is associated with 40-50% decrease in microsomal epoxide hydrolase activity)
Application: medicine (there is no risk-modifying effect of genetic polymorphisms in microsomal epoxide hydrolase on head and neck carcinogenesis, except for the predicted high activity variant H139R in patients with hypopharyngeal carcinoma)
Names used: mEH

Liu, M.; Hunter, R.; Nguyen, X.V.; Kim, H.C.; Bing, G. Microsomal epoxide hydrolase deletion enhances tyrosine hydroxylase phosphorylation in mice after MPTP treatment (2008), J. Neurosci. Res., 86, 2792-2801.
Organisms: Mus musculus
Substrates and products: cis-stilbene oxide + H2O -> (1R,2R)-1,2-diphenylethane-1,2-diol
Activators (+): mEH expression is up-regulated after 1-methyl-4-phemyl-1,2,3,6-tetrahydropyridine intoxication
Localisation: microsome
Source tissue: astrocyte; midbrain; substantia nigra
Names used: mEH

Rawal, S.; Morisseau, C.; Hammock, B.D.; Shivachar, A.C. Differential subcellular distribution and colocalization of the microsomal and soluble epoxide hydrolases in cultured neonatal rat brain cortical astrocytes (2009), J. Neurosci. Res., 87, 218-227.
Organisms: Rattus norvegicus
Substrates and products: cis-stilbene oxide + H2O -> (1R,2R)-1,2-diphenylethane-1,2-diol; not active with trans-1,3-diphenylpropene oxide
Localisation: microsome (mEH is distributed mainly in the microsome); mitochondrion; not localized in cytosol; nucleus
Source tissue: astrocyte; brain; brain cortex
Molecular weight: 50000 Da (SDS-PAGE)
Names used: EPHX 1; mEH

Yang, X.; Liang, S.H.; Weyant, D.M.; Lazarus, P.; Gallagher, C.J.; Omiecinski, C.J. The expression of human microsomal epoxide hydrolase is predominantly driven by a genetically polymorphic far upstream promoter (2009), J. Pharmacol. Exp. Ther., 330, 23-30.
Organisms: Homo sapiens
Substrates and products: cis-stilbene oxide + H2O -> (1R,2R)-1,2-diphenylethane-1,2-diol
Localisation: microsome
Source tissue: A-549 cell; adipose tissue; bladder; brain; colon; esophagus; heart; Hep-G2 cell; kidney (the E1 EPHX1 transcript is detected at high level in the kidney); liver (both the E1 and the E1-b EPHX1 transcripts are detected at high levels in the liver although E1-b is the major hepatic transcript, accounting for about 70% of the total EPHX1 RNA expressed in this tissue); lung; ovary (the E1 EPHX1 transcript is detected at high level in the ovary); placenta; prostate gland; skeletal muscle; small intestine; spleen; testis; thymus; thyroid gland; trachea; uterine cervix
Cloning: expressed in HEK-293A cells, HEK-293T cells, and MCF-7 cells
Names used: EPHX1